Ferroptosis in Rheumatoid Arthritis: A Potential Therapeutic Strategy
Ferroptosis in Rheumatoid Arthritis: A Potential Therapeutic Strategy. Ting Zhao, et al. Front Immunol. 2022;13:779585. PMC8847160, F2

ROS is a critical element of the ROS/TNF-α feedback loop. The production of TNF-α depends on the activation of ROS-stimulated NF-κB signaling, which activates the p38/JNK signaling pathway to accelerate the progression of RA inflammation. High levels of iron ions can catalyze the production of ROS. Excessive ROS will aggravate the proliferation of synovial fibroblasts; induce osteoclast differentiation and inhibit osteoblast proliferation; activate metalloproteinases, as well as lead to cartilage destruction and bone erosion. Excessive ROS will also promote lipid peroxidation, leading to cell ferroptosis. Moreover, the ferroptosis inducer (erastin) can promote the expression of matrix metalloproteinase 13 and promote cartilage destruction, while the ferroptosis inhibitor ferrostatin-1 can reduce cartilage degradation.

Possible Mus musculus genes, matched automatically to the figure's text: Tnf, Ik, ba
